# hdeD

Organism: Escherichia coli K-12 MG1655
Source: RegulonDB 14.5
Location: 3656995-3657567, forward strand
Promoter sequences: the transcription start is the capital letter

Genes in order:
1. hdeD (b3511): acid-resistance membrane protein

Transcription units:
- hdeD, from promoter hdeDp2 (sigma38), start -35 from hdeD, sequence taggaaatttttattaaatcgactgcattcttagacgcgtttttggcatagattgatagcAggggattttcttcttaattt; activated by RcsB-phosphorylated, GadX, PhoP-phosphorylated, GadE, ppGpp; repressed by H-NS, RprA, CyaR. Unrated evidence, PMID 14702398, 8455549, 12730179, 20470880, 21571995.
- hdeD, from promoter hdeDp (sigma70), start -35 from hdeD, sequence taggaaatttttattaaatcgactgcattcttagacgcgtttttggcatagattgatagcAggggattttcttcttaattt; activated by PhoP-phosphorylated, GadX, RcsB-phosphorylated, GadE, ppGpp; repressed by H-NS, CyaR, RprA. Unrated evidence, PMID 14702398, 8455549, 12730179, 20470880, 21571995.
